Relations of Homo sapiens NDUFB7 in Comparative Toxicogenomics Database, through Pathway Commons
Pathway Commons computed the links between genes from records about chemicals. Many just mean that two genes share a chemical or a treatment in the cited papers.

NDUFB7 has its state changed by AQP7 [PMID 11972053, 32406909]; AQP9 [PMID 11972053, 19341753, 32406909]; AS3MT [PMID 28537708, 32406909]; CTSL [PMID 23968587, 32406909]; GSTO1 [PMID 16930657, 32406909]; PNP [PMID 12928150, 19248796, 32406909]; SLCO1B1 [PMID 16479312, 32406909].
NDUFB7 is affected by 2-palmitoylglycerol [PMID 37199045]; 4,4'-sulfonyldiphenol [PMID 31945527]; 4-hydroxyphenyl retinamide [PMID 16570282]; Bisphenol B [PMID 34186270]; FR900359 [PMID 37730182]; Lactic Acid [PMID 30851411]; Resveratrol [PMID 23557933]; arsenite(3-) [PMID 32406909]; atrazine [PMID 22378314]; bisphenol A [PMID 30903817]; bisphenol F [PMID 34186270]; cadmium atom [PMID 35301059]; cadmium dichloride [PMID 12760830]; cobalt dichloride [PMID 19376846]; cyclosporin A [PMID 20106945, 25562108]; deoxynivalenol [PMID 33890134]; doxorubicin [PMID 16404146, 26873546]; hydrogen peroxide [PMID 12419474]; lipopolysaccharide [PMID 31059760]; ochratoxin A [PMID 17316727]; paracetamol [PMID 25704631, 31059760]; rotenone [PMID 18191903]; sodium arsenite [PMID 29361514, 34032870]; temozolomide [PMID 31758290]; tert-butyl hydroperoxide [PMID 15336504].
NDUFB7 is affected by thimerosal [PMID 27188386]; valproic acid [PMID 28001369].
NDUFB7 is in a complex with G3BP1.